# CIM0216
Type: synthetic organic

Targets:
- TRPM3 [TRPM3] (activator, activation; pEC50 6.1; human; PMID 28720517, 25733887)
- TRPM3 [Trpm3] (activator, agonist; pEC50 6.1; mouse; PMID 32780479)